Biosynthetic pathway of papaverine, noscapine, thebaine, codeine, and morphene alkaloids showing perturbation in expression of genes involved in their biosynthesis in AEV infected opium poppy plant
Ageratum enation virus Infection Induces Programmed Cell Death and Alters Metabolite Biosynthesis in Papaver somniferum. Ashish Srivastava, et al. Front Plant Sci. 2017;8:1172. PMC5498505, FIGURE 5

Biosynthetic pathway of papaverine, noscapine, thebaine, codeine, and morphene alkaloids showing perturbation in expression of genes involved in their biosynthesis in AEV infected opium poppy plant. The major steps in alkaloid biosynthesis are shown here. The genes assessed by qRT-PCR have been bold underlined and obtained results have been shown near to them. The major alkaloids (shown in gray shadowing) and qRT-PCR of their respective genes has also been shown here. NCS, norcoclaurine synthase; CNMT, coclaurine N-methyltransferase, 4′OMT, 3′-hydroxy-N-methyl coclaurine 4′-O-methyltransferase; N7OMT, norreticuline 7-O-methyltransferase; TNMT, tetrahydroprotoberberine cis-N-methyltransferase; BBE, berberine bridge enzyme; SalSyn, salutaridine synthase; SalAT, salutaridinol 7-O-acetyltransferase; T6ODM, thebaine 6-O-demethylase; COR, codeinone reductase; CODM, codeine O-demethylase.
